Reaction: CTP + N-Glycoloyl-neuraminate <-> Diphosphate + CMP-N-glycoloylneuraminate (SABIO-RK)

Oncorhynchus mykiss: N-acylneuraminate cytidylyltransferase (EC 2.7.7.43), cmas (Q90WG6). Source: Synthesis of CMP-deaminoneuraminic acid (CMP-KDN) using the CTP:CMP-3-deoxynonulosonate cytidylyltransferase from rainbow trout testis. Identification and characterization of a CMP-KDN synthetase (PMID 8381411).
  - N-Glycoloyl-neuraminate + CTP => Diphosphate + CMP-N-glycoloylneuraminate; tissue testis; cofactor Mg2+; rate law Michaelis-Menten; pH 9, 25 °C; concentration(Mg2+) 0.025 M, Vmax 2.5e-07 M s^-1, Km(N-Glycoloyl-neuraminate) 0.0083 M, Vmax/Km(N-Glycoloyl-neuraminate) 3e-05 s^-1, concentration(CTP) 0.0096 M
  - N-Glycoloyl-neuraminate + CTP => Diphosphate + CMP-N-glycoloylneuraminate; tissue testis; rate law Michaelis-Menten; pH 9, 25 °C; concentration(N-Glycoloyl-neuraminate) 0.0045 M, Vmax 1.617e-07 M s^-1, concentration(Mg2+) 0.025 M, Km(CTP) 0.0017 M
Rattus norvegicus: N-acylneuraminate cytidylyltransferase (EC 2.7.7.43).
  - CTP + N-Glycoloyl-neuraminate => Diphosphate + CMP-N-glycoloylneuraminate; rate law Michaelis-Menten; pH 8, 37 °C; concentration(CTP) 0.003 M, Km(N-Glycoloyl-neuraminate) 0.0026 M, concentration(N-Glycoloyl-neuraminate) 0 to 0.02 M
Sus scrofa: N-acylneuraminate cytidylyltransferase (EC 2.7.7.43). Source: The sialic acids. X. Purification and properties of cytidine 5`-monophosphosialic acid synthetase (PMID 4288894).
  - CTP + N-Glycoloyl-neuraminate => CMP-N-glycoloylneuraminate + Diphosphate; tissue submaxillary gland; pH 9, 37 °C; Km(N-Glycoloyl-neuraminate) 0.0023 M, concentration(N-Glycoloyl-neuraminate) 0 to 0.015 M, concentration(CTP) 0.005 M, concentration(unknown compound) 0.00286 mg/ml